Reaction: NAD(P) + 7-dehydrodesmosterol + 2 H2O = NAD(P)H + 5alpha-cholesta-7,24-dien-3beta-ol + O2
Not balanced or not checked.

The same reaction in each source database:
- ModelSEED: O2 + H+ + 5alpha-Cholesta-7,24-dien-3beta-ol + NADH-P-OR-NOP = 2 H2O + 7-Dehydrodesmosterol + NAD-P-OR-NOP

Names: RXN66-26.c; RXN66-26.r
EC numbers: 1.14.21.6 (Transferred entry: 1.14.19.20)
Source identifiers: ModelSEED rxn26882, ModelSEED rxn26885
MetaNetX MNXR177917
